Organism: Methanocaldococcus jannaschii (strain ATCC 43067 / DSM 2661 / JAL-1 / JCM 10045 / NBRC 100440) (Methanococcus jannaschii)

Member: Dolichyl-phosphooligosaccharide-protein glycotransferase, gene aglB (MJ1525), UniProt Q58920, EC 2.4.99.21
  an archaeal dolichyl phosphooligosaccharide + [protein]-L-asparagine = an archaeal dolichyl phosphate + a glycoprotein with the oligosaccharide chain attached by N-beta-D-glycosyl linkage to a protein L-asparagine.
  Cofactors: Mn(2+), Mg(2+)
  Location: Cell membrane; Multi-pass membrane protein
  Function: Oligosaccharyl transferase (OST) that catalyzes the initial transfer of a defined glycan (ManNAcGlc-2,3-diNAcAGlcNAc in Methanococci) from the lipid carrier dolichol-monophosphate to an asparagine residue within an Asn-Xaa-Ser/Thr consensus motif in nascent polypeptide chains, the first step in protein N-glycosylation. Involved in the assembly of an N-linked disaccharide that decorates the S-layer glycoprotein and flagellins.
  Evidence for the pathway: by similarity

Pathway: protein glycosylation (protein modification) in Methanocaldococcus jannaschii (strain ATCC 43067 / DSM 2661 / JAL-1 / JCM 10045 / NBRC 100440) (Methanococcus jannaschii).
